Complex regulation of HSC emergence by the Notch signaling pathway
Complex regulation of HSC emergence by the Notch signaling pathway. Emerald Butko, et al. Dev Biol. ;409(1):129-138. PMC4708088, Figure 1

A. Notch receptors are activated by binding of the Notch extracellular domain (NECD) to Notch ligands of the Delta/Serrate/Lag-2 families on adjacent signal-sending cell. Ubiquitination of Notch ligands by the Mindbomb and Neuralized E3 ubiquitin ligases promotes endocytosis, facilitating cleavage by ADAM family metalloproteases through exposure of the S2 proteolytic cleavage site. S2 cleavage results in the separation of ligand-bound NECD, and the remaining transmembrane receptor. Subsequently, the ligand-NECD complex is taken up by the signal-sending cell. The remaining membrane-bound Notch receptor is cleaved at the S3 and S4 proteolytic sites by Gamma-Secretase, releasing the Notch intracellular domain (NICD) from the membrane tether and allowing NICD to translocate to the nucleus. In the absence of Notch receptor activation, Notch transcriptional targets are bound by RBPjK/CSL and transcriptional corepressors (Co-R), and held in a transcriptionally repressed state. Nuclear NICD binds RBPjK, displacing the corepressor complex and allowing for the recruitment of transcriptional partner Mastermind (MAM) and additional coactivators (Co-A), allowing for transcriptional activation of Notch target genes. B. In some cases RBPjK occupies Notch transcriptional target sites in a more dynamic manner. In this case, RBPjK does not occupy the Notch target site in the absence of Notch activation, and is instead recruited upon activation alongside NICD and transcriptional co-activators.
